Glycolysis in Borrelia turicatae (strain 91E135)

Class: Carbohydrate degradation

Sub-pathway: pyruvate from D-glyceraldehyde 3-phosphate
Step 2 of 5: Phosphoglycerate kinase, gene pgk (BT0056), UniProt A1QYK6, EC 2.7.2.3
  (2R)-3-phosphoglycerate + ATP = (2R)-3-phospho-glyceroyl phosphate + ADP [RHEA:14801]
  Location: Cytoplasm
  Evidence for the pathway: by sequence model
Step 3 of 5: 2,3-bisphosphoglycerate-dependent phosphoglycerate mutase, gene gpmA (BT0658), UniProt A1R083, EC 5.4.2.11
  (2R)-2-phosphoglycerate = (2R)-3-phosphoglycerate [RHEA:15901]
  Function: Catalyzes the interconversion of 2-phosphoglycerate and 3-phosphoglycerate.
  Evidence for the pathway: by sequence model
